TGFB Signaling and Resistance to Cancer Therapy
TGF-β Signaling and Resistance to Cancer Therapy. Maoduo Zhang, et al. Front Cell Dev Biol. 2021;9:786728. PMC8669610, F3

TGF-β signaling and resistance to chemotherapy; Multiple miRNAs are implicated in TGF-β-induced chemotherapy resistance in various cancer types by targeting components of the TGF-β pathway (SMAD2, SMAD3, SMAD4). Anti-microtubule drugs promote Bcl-2 protein ubiquitination, which could be inhibited by TGF-β signaling to induce taxane resistance in malignancies. Hyperactivation of TGF-β signaling pathway induces resistance to DNA damaging agents and anti-metabolites through the activation of alternative survival pathways or anti-apoptotic signaling such as PI3K/AKT and ERK pathways, as well as elevated expression of ABC multi-drug transporters to facilitate cancer cell survival and drug efflux, respectively.

Text mining of the figure suggests these Homo sapiens genes: HERC3, SMAD7, SMURF2, SMAD2, SMAD3, SMAD4, MIR552, USP27X, HMGB1, ABCG2
Text mining of the figure suggests these Mus musculus genes: Herc3, Smad7, Tme, Smurf2, Smad2, Smad3, Smad4, Usp27x, Hmgb1, Abcg2
